KCTD7: pathway-derived functional interactions
Reactome functional interaction network. Organism: Homo sapiens.

KCTD7 is acted on by [catalysis] COPS2, COPS3, COPS4, COPS5, COPS6, COPS7A, COPS7B, COPS8, GPS1.
KCTD7 is functionally linked, without direction, to [same complex, shared input] CAND1, CCDC22, COMMD1, NEDD8, UBE2M.
KCTD7 is functionally linked, without direction, to [same complex] CUL3, RBX1.